MIBiG BGC0002356: mediomycin A

Organism: Streptomyces blastmyceticus (NCBI taxon 68180)
Biosynthetic class: PKS; other
Locus: LC208005.1, positions 149-161671. Evidence linking the locus to the compound: Heterologous expression
Annotation: completeness unknown, quality questionable.

Compounds
mediomycin A: SMILES C[C@H]([C@H](/C=C/C=C/C=C/C=C/C=C/C=C/CC(C(C)C(=O)C[C@@H](C[C@@H](/C=C/C[C@@H](C[C@@H](C[C@H](/C=C/C[C@@H](C[C@H](/C=C/C[C@@H](C[C@@H](CCCN)O)O)O)O)O)O)O)O)O)OS(=O)(=O)O)O)[C@@H](C(C)/C=C/CC/C=C/C=C/C=C(\C)/C(=O)O)O; bioactivity: antifungal; database ids npatlas:NPA001352

Genes, in cluster order
medA (BAW35626.1; 196 aa, - strand)
medB (BAW35627.1; 376 aa, - strand): sulfotransferase
medC (BAW35628.1; 942 aa, + strand): putative LuxR family transcriptional regulator. predicted role: regulatory
medD (BAW35629.1; 543 aa, + strand): putative L-arginine mono-oxygenase
medE (BAW35630.1; 468 aa, - strand): putative 4-guanidinylbutanoate:CoA ligase. predicted role: biosynthetic, additional; domain order AMP-binding
medF (BAW35631.1; 213 aa, - strand): putative type II TE. predicted role: biosynthetic, additional; domain order Thioesterase
medG (BAW35632.1; 314 aa, + strand): putative 4-guanidinylbutanoyl-CoA:ACP acyltransferase. predicted role: biosynthetic, additional; domain order PKS_AT
med9 (BAW35633.1; 3833 aa, - strand): modular polyketide synthase. predicted role: biosynthetic; domain order PKS_Docking_Nterm - PKS_KS(Modular-KS) - PKS_AT - PKS_DH - PKS_KR - PKS_PP - PKS_KS(Modular-KS) - PKS_AT - PKS_DH - PKS_KR - ACP - Thioesterase
med8 (BAW35634.1; 5697 aa, - strand): modular polyketide synthase. predicted role: biosynthetic; domain order PKS_Docking_Nterm - PKS_KS(Modular-KS) - PKS_AT - PKS_DH - PKS_KR - PKS_PP - PKS_KS(Modular-KS) - PKS_AT - PKS_DH - PKS_ER - PKS_KR - ACP - PKS_KS(Modular-KS) - PKS_AT - PKS_DH - PKS_KR - PKS_PP - PKS_Docking_Cterm
med7 (BAW35635.1; 3199 aa, - strand): modular polyketide synthase. predicted role: biosynthetic; domain order PKS_Docking_Nterm - PKS_KS(Modular-KS) - PKS_AT - PKS_KR - PKS_PP - PKS_KS(Modular-KS) - PKS_AT - PKS_KR - ACP - PKS_Docking_Cterm
med6 (BAW35636.1; 7131 aa, - strand): modular polyketide synthase. predicted role: biosynthetic; domain order PKS_Docking_Nterm - PKS_KS(Modular-KS) - PKS_AT - PKS_DH - PKS_KR - ACP - PKS_KS(Modular-KS) - PKS_AT - PKS_DH - PKS_KR - ACP - PKS_KS(Modular-KS) - PKS_AT - PKS_DH - PKS_KR - PKS_PP - PKS_KS(Modular-KS) - PKS_AT - PKS_DH - PKS_KR - ACP - PKS_Docking_Cterm
med5 (BAW35637.1; 5161 aa, - strand): modular polyketide synthase. predicted role: biosynthetic; domain order PKS_Docking_Nterm - PKS_KS(Modular-KS) - PKS_AT - PKS_KR - ACP - PKS_KS(Modular-KS) - PKS_AT - PKS_DH - PKS_KR - PKS_PP - PKS_KS(Modular-KS) - PKS_AT - PKS_DH - PKS_KR - PKS_PP - PKS_Docking_Cterm
med4 (BAW35638.1; 1651 aa, - strand): modular polyketide synthase. predicted role: biosynthetic; domain order PKS_Docking_Nterm - PKS_KS(Modular-KS) - PKS_AT - PKS_KR - ACP - PKS_Docking_Cterm
med3 (BAW35639.1; 8403 aa, - strand): modular polyketide synthase. predicted role: biosynthetic; domain order PKS_KS(Modular-KS) - PKS_AT - PKS_DH - PKS_KR - PKS_PP - PKS_KS(Modular-KS) - PKS_AT - PKS_KR - ACP - PKS_KS(Modular-KS) - PKS_AT - PKS_DH - PKS_KR - PKS_PP - PKS_KS(Modular-KS) - PKS_AT - PKS_KR - ACP - PKS_KS(Modular-KS) - PKS_AT - PKS_DH - PKS_KR - ACP - PKS_Docking_Cterm
med2 (BAW35640.1; 3378 aa, - strand): modular polyketide synthase. predicted role: biosynthetic; domain order PKS_Docking_Nterm - PKS_KS(Modular-KS) - PKS_AT - PKS_DH - PKS_KR - PKS_PP - PKS_KS(Modular-KS) - PKS_AT - PKS_KR - ACP - PKS_Docking_Cterm
med1 (BAW35641.1; 8120 aa, - strand): modular polyketide synthase. predicted role: biosynthetic; domain order PKS_PP - PKS_KS(Modular-KS) - PKS_AT - PKS_KR - PKS_PP - PKS_KS(Modular-KS) - PKS_AT - PKS_KR - ACP - PKS_KS(Modular-KS) - PKS_AT - PKS_DH - PKS_KR - PKS_PP - PKS_KS(Modular-KS) - PKS_AT - PKS_KR - PKS_PP - PKS_KS(Modular-KS) - PKS_AT - PKS_KR - ACP - PKS_Docking_Cterm
medH (BAW35642.1; 518 aa, - strand): putative membrane protein
medI (BAW35643.1; 160 aa, - strand): putative membrane protein
medJ (BAW35644.1; 177 aa, - strand)
medK (BAW35645.1; 417 aa, + strand): putative histidine kinase. predicted role: regulatory
medL (BAW35646.1; 209 aa, + strand): putative two-component system response regulator. predicted role: regulatory
medM (BAW35647.1; 964 aa, - strand): putative LuxR-family transcriptional regulator. predicted role: regulatory
medN (BAW35648.1; 216 aa, - strand): putative type II TE. predicted role: biosynthetic, additional; domain order Thioesterase
medO (BAW35649.1; 261 aa, + strand): putative 4-guanidinobutyramide hydrolase. predicted role: biosynthetic, additional
medP (BAW35650.1; 146 aa, - strand): putative transcriptional regulator

References: PMID 28133950